Etfdh (MGI:MGI:106100)
GO-CAM causal activity model. Organism: Mus musculus.

Other statements:
- Etfdh (located in mitochondrial inner membrane) [high throughput direct assay: PMID 12865426]
- Etfdh (located in mitochondrion (part of brain)) [high throughput direct assay: PMID 14651853]
- Etfdh (located in mitochondrion (part of heart)) [high throughput direct assay: PMID 14651853]
- Etfdh (located in mitochondrion (part of liver)) [high throughput direct assay: PMID 14651853]
- Etfdh (located in mitochondrion (part of metanephros)) [high throughput direct assay: PMID 14651853]
- Etfdh (located in mitochondrion) [high throughput direct assay: PMID 18614015]
- Etfdh (part of mitochondrial electron transfer flavoprotein complex) [author statement supported by traceable reference: PMID 8617498]